# AMP deaminase 1 (gene AMPD1, UniProt P23109, HMDBP00657, locus 1p13); also called AMP deaminase isoform M, Myoadenylate deaminase

Organism: Homo sapiens
Type: enzyme
EC: 3.5.4.6
Location: Cytoplasmic
General function: Involved in deaminase activity
Specific function: AMP deaminase plays a critical role in energy metabolism.
Domains: A_deaminase (PF00962)

## Reactions
reaction R00181 (experimental data)

## Pathways
Adenine phosphoribosyltransferase deficiency (APRT) (SMP00535); Adenosine Deaminase Deficiency (SMP00144); Adenylosuccinate Lyase Deficiency (SMP00167); AICA-Ribosiduria (SMP00168); Azathioprine Action Pathway (SMP00427); Gout or Kelley-Seegmiller Syndrome (SMP00365); IMP biosynthesis via salvage pathway; Lesch-Nyhan Syndrome (LNS) (SMP00364); Mercaptopurine Action Pathway (SMP00428); Mitochondrial DNA depletion syndrome (SMP00536); Molybdenum Cofactor Deficiency (SMP00203); Myoadenylate deaminase deficiency (SMP00537); Purine metabolism (map00230); Purine metabolism (map00230); Purine Nucleoside Phosphorylase Deficiency (SMP00210); Thioguanine Action Pathway (SMP00430); Xanthine Dehydrogenase Deficiency (Xanthinuria) (SMP00220); Xanthinuria type I (SMP00512); Xanthinuria type II (SMP00513)

## Associated metabolites
Adenosine monophosphate; Ammonia; Inosinic acid; Propranolol; Water

## Gene Ontology
Biological process: purine nucleobase metabolic process; purine-containing compound salvage; IMP salvage; response to organic substance
Cellular component: cytosol
Function: catalytic activity; hydrolase activity; hydrolase activity, acting on carbon-nitrogen (but not peptide) bonds; hydrolase activity, acting on carbon-nitrogen (but not peptide) bonds, in cyclic amidines; amp deaminase activity; deaminase activity
Molecular function: metal ion binding; AMP deaminase activity
Process: metabolic process; nitrogen compound metabolic process; cellular nitrogen compound metabolic process; nucleobase, nucleoside, nucleotide and nucleic acid metabolic process; nucleobase, nucleoside and nucleotide metabolic process; nucleoside phosphate metabolic process; nucleotide metabolic process; cellular metabolic process; purine nucleotide metabolic process; purine nucleotide biosynthetic process; cellular aromatic compound metabolic process; nucleobase metabolic process; purine nucleoside monophosphate biosynthetic process; purine ribonucleoside monophosphate biosynthetic process; purine base metabolic process

## References
PMID 16710414, PMID 16959974, PMID 2345176, PMID 1370861, PMID 1631143, PMID 11102975